Subunit: IGHG3
Organism: Homo sapiens

Complexes listed under this subunit:
- IGHG3 x2 [PDB; PDB:6d58, PDB:5w38]